# Oblimersen
KEGG drug group DG00728

[Members]
D08290  Oblimersen (INN)
D05216  Oblimersen sodium (USAN)

[Comment]
ATC code: L01XX36
